MNXR101040: L-lactate dehydrogenase

Reaction: NADH (MNXM10) + H(+) (MNXM1) + pyruvate (MNXM23) = (S)-lactate (MNXM1371363) + NAD(+) (MNXM8)
Mass and charge balanced.
Compounds:
- NADH (MNXM10; chebi:57945), C21H27N7O14P2, charge -2, SMILES NC(=O)C1=CN([C@@H]2O[C@H](COP(=O)([O-])OP(=O)([O-])OC[C@H]3O[C@@H](N4C=NC5=C4N=CN=C5N)[C@H](O)[C@@H]3O)[C@@H](O)[C@H]2O)C=CC1
- H(+) (MNXM1; mnx:PROTON), H, charge 1, SMILES [H+]
- pyruvate (MNXM23; chebi:15361), C3H3O3, charge -1, SMILES CC(=O)C(=O)[O-]
- (S)-lactate (MNXM1371363; chebi:16651), C3H5O3, charge -1, SMILES C[C@H](O)C(=O)[O-]
- NAD(+) (MNXM8; chebi:57540), C21H26N7O14P2, charge -1, SMILES NC(=O)C1=CC=C[N+]([C@@H]2O[C@H](COP(=O)([O-])OP(=O)([O-])OC[C@H]3O[C@@H](N4C=NC5=C4N=CN=C5N)[C@H](O)[C@@H]3O)[C@@H](O)[C@H]2O)=C1
EC numbers: 1.1.1; 1.1.1.27 (L-lactate dehydrogenase); 1.1.1.28 (D-lactate dehydrogenase)

The same reaction in each source database:
- BiGG LDH_L (L-lactate dehydrogenase): H+ + Nicotinamide adenine dinucleotide - reduced + Pyruvate = L-Lactate + Nicotinamide adenine dinucleotide
- BiGG LDH_Lm (L-lactate dehydrogenase, mitochondria): H+ + Nicotinamide adenine dinucleotide - reduced + Pyruvate = L-Lactate + Nicotinamide adenine dinucleotide
- BiGG LLDHh (L-lactate dehydrogenase): H+ + Nicotinamide adenine dinucleotide - reduced + Pyruvate = L-Lactate + Nicotinamide adenine dinucleotide
- BiGG r0173 ((S)-Lactate:NAD+ oxidoreductase Glycolysis / Gluconeogenesis / Pyruvate metabolism): H+ + Nicotinamide adenine dinucleotide - reduced + Pyruvate = Nicotinamide adenine dinucleotide + L-Lactate
- KEGG R00703 ((S)-lactate:NAD+ oxidoreductase): (S)-Lactate + NAD+ <=> Pyruvate + NADH + H+
- MetaCyc L-LACTATE-DEHYDROGENASE-RXN: (S)-lactate + NAD+ <=> pyruvate + NADH + H+
- Rhea 23444: (S)-lactate + NAD(+) = pyruvate + NADH + H(+)
- SABIO-RK 61: NAD+ + L-Lactate = Pyruvate + NADH + H+
- ModelSEED rxn00499 ((S)-Lactate:NAD+ oxidoreductase; (S)-lactate:NAD+ oxidoreductase; L(+)-nLDH; L-(+)-lactate dehydrogenase; L-lactate dehydrogenase; L-lactic acid dehydrogenase; L-lactic dehydrogenase; NAD-lactate dehydrogenase; R00703; lactate dehydrogenase; lactate dehydrogenase NAD-dependent; lactic acid dehydrogenase; lactic dehydrogenase): NAD + L-Lactate = NADH + Pyruvate + H+
- ModelSEED rxn34239 (L-lactate dehydrogenase; (S)-Lactate:NAD+ oxidoreductase; (S)-lactate:NAD+ oxidoreductase; L(+)-nLDH; L-(+)-lactate dehydrogenase; L-lactic acid dehydrogenase; L-lactic dehydrogenase; NAD-lactate dehydrogenase; R_LLDHh; lactate dehydrogenase; lactate dehydrogenase NAD-dependent; lactic acid dehydrogenase; lactic dehydrogenase): NAD + L-Lactate = NADH + Pyruvate + H+
- ModelSEED rxn34240 (L-lactate dehydrogenase, mitochondria; (S)-Lactate:NAD+ oxidoreductase; (S)-lactate:NAD+ oxidoreductase; L(+)-nLDH; L-(+)-lactate dehydrogenase; L-lactate dehydrogenase; L-lactic acid dehydrogenase; L-lactic dehydrogenase; NAD-lactate dehydrogenase; R_LLDHm; lactate dehydrogenase; lactate dehydrogenase NAD-dependent; lactic acid dehydrogenase; lactic dehydrogenase): NAD + L-Lactate = NADH + Pyruvate + H+
- VMH LDH_L: Nicotinamide adenine dinucleotide + L-lactate => h + Pyruvate + Nicotinamide adenine dinucleotide - reduced
- VMH LDH_Lm: Nicotinamide adenine dinucleotide + L-lactate => h + Nicotinamide adenine dinucleotide - reduced + Pyruvate
- VMH r0173: Nicotinamide adenine dinucleotide + L-lactate => h + Nicotinamide adenine dinucleotide - reduced + Pyruvate
